Regulated entity: SEPTIN7
Type: protein
Organism: Homo sapiens
Identifier: Q16181
Protein name: Septin-7

Curated causal relations that act on it:
1. AR (Androgen receptor) represses the expression of SEPTIN7 by transcriptional regulation (indirect).
  Evidence (PMID 16281084; Homo sapiens, LNCaP cell): After AR antagonist flutamide treatment, three hundred and twenty-six genes (3.93%) expressed differentially, 97 down-regulated and 219 up-regulated. Among them, eight up-regulated genes might be cell cycle-related, namely CDC10, NRAS, BTG1, Wee1, CLK3, DKFZP564A122, CDKN1A and BTG2. The CDKN1A and BTG1 gene mRNA expression was confirmed to be higher in the experimental group by RT-PCR, while p53 mRNA expression had no significant changes.